Taf5: innate immunity interactions
Curated in InnateDB. Organism: Mus musculus.

- Stat4 interacts with Taf5 (transcriptional regulation; Taf5 dna). chromatin immunoprecipitation array, CD4-positive helper T cell, PMID 19710469